# Cilofungin (USAN/INN)
KEGG drug D03500

## Properties
  Formula: C49H71N7O17
  Exact mass: 1029.4906
  Mol weight: 1030.12

## Efficacy
  Antifungal, Cell wall biosynthesis inhibitor

## Targets
  beta-1,3-glucan synthase

## Pathways of the targets
  Starch and sucrose metabolism (ko00500)

## Classification
  Antimicrobials > Antifungals > Cell membrane function inhibitor > Echinocandin

## Comment
  Echinocandins

## Cross-references
  CAS: 79404-91-4
  PubChem: 47205843
  LigandBox: D03500
  NIKKAJI: J348.501C
